Genetic regulatory network based on published interactions
MPTP’s Pathway of Toxicity Indicates Central Role of Transcription Factor SP1. Alexandra Maertens, et al. Arch Toxicol. ;89(5):743-755. PMC4415653, F6

Genetic regulatory network based on published interactions. Legend node label is proportionate to hub status as determined by edge count. Self-interactions were deleted for visual clarity

Candidate Homo sapiens genes, from OCR of the figure and alias matching: ELK1, MEF2A, SP1, RELA, ATF4, RXRA
